rasa1a (ZFIN:ZDB-GENE-030131-4694)
GO-CAM causal activity model. Organism: Danio rerio.

Annotated activities:
- rasa1a acts causally upstream of or within blood vessel development [genetic interaction: PMID 24837431]
- rasa1a acts causally upstream of or within ephrin receptor signaling pathway [genetic interaction: PMID 24837431]